Pathway figure: SP-induced apoptosis via both extrinsic and intrinsic pathways
Paper: Sulfated Polysaccharides in Cancer Therapy: A Focus on Algal-Derived Bioactive. N. M. Liyanage, et al. Mar Drugs. 2026 Apr;24(4). PMC13117901, F1
Text mining of the figure suggests these Homo sapiens genes: FAS, FADD, BID, BAX

Caption: Schematic illustration of SP-induced apoptosis via both extrinsic and intrinsic pathways. In the extrinsic pathway, SPs activate the FAS receptor, leading to recruitment of FADD and sequential activation of pro-caspase-8/10 and caspase-3/7. Activated caspase-8 cleaves BID, linking to the mitochondrial pathway. In the intrinsic pathway, SPs disrupt mitochondrial integrity through ROS generation and activation of Bax/Bak, promoting cytochrome c release and apoptosome formation (Apaf-1/ATP complex), which activates caspase-9. The convergence of these cascades ultimately results in programmed cell death. Abbreviations: SPs, sulfated polysaccharides; FADD, Fas-associated death domain; BID, BH3-interacting domain death agonist; ROS, reactive oxygen species; Apaf-1, apoptotic protease activating factor-1; ATP, adenosine triphosphate
